MNXR146138: L proline reversible transport via proton symport

Reaction: PMF [side 1] + L-proline [side 1] = PMF [side 2] + L-proline [side 2]
Mass and charge balanced. Transport between compartments.

The same reaction in each source database:
- BiGG PROt2r (L proline reversible transport via proton symport): H+ [cytosol] + L-Proline [cytosol] = H+ [extracellular] + L-Proline [extracellular]
- BiGG PROt2rL (L-proline reversible transport via proton symport (lysosome)): H+ [cytosol] + L-Proline [cytosol] = H+ [lysosome] + L-Proline [lysosome]
- BiGG PROt2rpp (L-proline reversible transport via proton symport (periplasm)): H+ [cytosol] + L-Proline [cytosol] = H+ [periplasm] + L-Proline [periplasm]
- BiGG PROtm_1 (Proline/H+ symporter, mitochondrial): H+ [mitochondrion] + L-Proline [mitochondrion] = H+ [cytosol] + L-Proline [cytosol]
- MetaCyc TRANS-RXN-29 (L-proline:proton symport): H+ [outside] + L-proline [outside] <=> H+ [inside] + L-proline [inside]
- Rhea 28963: L-proline(out) + H(+)(out) = L-proline(in) + H(+)(in)
- ModelSEED rxn05638 (TRANS-RXNBWI-115637.ce.maizeexp.PRO_PRO; L-proline reversible transport via proton symport; L-proline transport in via proton symport; L-proline:proton symport; L-prolinereversibletransportviaprotonsymport; Proline/H+ symporter; TRANS-RXN-29.cp): H+ [outside] + L-Proline [outside] = H+ [inside] + L-Proline [inside]
- ModelSEED rxn09191 (TRANS-RXN-29.cp; L-proline reversible transport via proton symport; L-proline transport in via proton symport; L-proline:proton symport; L-prolinereversibletransportviaprotonsymport; Proline/H+ symporter): H+ [outside] + L-Proline [outside] = H+ [inside] + L-Proline [inside]
- ModelSEED rxn34527 (Proline/H+ symporter, mitochondrial; L-proline reversible transport via proton symport; L-proline transport in via proton symport; L-proline:proton symport; L-prolinereversibletransportviaprotonsymport; Proline/H+ symporter; R_PROtm; TRANS-RXN-29.cp): H+ [inside] + L-Proline [inside] = H+ [outside] + L-Proline [outside]
- VMH PROt2: h [extracellular] + L-proline [extracellular] => h [cytosol] + L-proline [cytosol]
- VMH PROt2pp: h [periplasm] + L-proline [periplasm] => h [cytosol] + L-proline [cytosol]
- VMH PROt2r: h [extracellular] + L-proline [extracellular] => h [cytosol] + L-proline [cytosol]
- VMH PROt2rL: h [lysosome] + L-proline [lysosome] => h [cytosol] + L-proline [cytosol]
- VMH PROt2rpp: h [periplasm] + L-proline [periplasm] => h [cytosol] + L-proline [cytosol]
